MNXR206024: reaction in the MetaNetX namespace

Reaction: PMF [side 1] + Lysyl-Arginyl-Leucine [side 1] = PMF [side 2] + Lysyl-Arginyl-Leucine [side 2]
Mass and charge balanced. Transport between compartments.
Compounds:
- PMF (MNXM01; mnx:PMF), H, charge 1, SMILES [H+]
- Lysyl-Arginyl-Leucine (MNXM1560668; vmhM:lysargleu), C18H36N7O4, charge -1, SMILES [H]/N=C(/N)NCCCC(N=C([O-])C(N)CCCCN)C(O)=NC(CC(C)C)C(=O)O

The same reaction in each source database:
- VMH LYSARGLEUt: h [extracellular] + Lysyl-Arginyl-Leucine [extracellular] => h [cytosol] + Lysyl-Arginyl-Leucine [cytosol]
